Relations of Homo sapiens NCBP1 in PhosphoSitePlus, through Pathway Commons

NCBP1 has its phosphorylation controlled by RPS6KB1 [PMID 10973943, 18452278, 18669648, 19276368, 19651622, 19690332 and 30 more].